One subsystem of OptFlux repository model iTO977, a genome-scale metabolic model of Saccharomyces cerevisiae S288C: 3 reactions and 3 genes.

- Diphosphoinositol tetrakisphosphate => 1D-myo-Inositol 1,3,4,5,6-pentakisphosphate_C6H17O21P5 + phosphate_H3O4P in the cytoplasm. diphosphoinositol-1,3,4,6-tetrakisphosphate diphosphohydrolase, encoded by DDP1 or VIP1.
- 5-Diphosphoinositol pentakisphosphate_C6H19O27P7 => myo-inositol hexakisphosphate_C6H18O24P6 + phosphate_H3O4P in the cytoplasm. 5-diphosphoinositol-1,2,3,4,6-pentakisphosphate diphosphohydrolase, encoded by DDP1 or VIP1.
- myo-inositol hexakisphosphate_C6H18O24P6 + ATP_C10H16N5O13P3 => 5-Diphosphoinositol pentakisphosphate_C6H19O27P7 + ADP_C10H15N5O10P2 in the cytoplasm. 5-diphosphoinositol-1,2,3,4,6-pentakisphosphate synthase, encoded by KCS1.

Genes: DDP1, VIP1, KCS1

Subsystem: Phospholipid Metabolism